TRIM31 (tripartite motif containing 31)
Homo sapiens, CollecTRI2

Regulator class: transcription cofactor
Content: signed links from curated resources and from text mining of abstracts (ExTRI2); counts in brackets are statements of an increase or a decrease

Activated targets (9):
- BCL2 (BCL2 apoptosis regulator): ExTRI2; PMID 34105476
- CTSB (cathepsin B): ExTRI2; PMID 36597090
- CTSD (cathepsin D): ExTRI2; PMID 36597090
- IL1B (interleukin 1 beta): ExTRI2; PMID 29736218
- IL6 (interleukin 6): ExTRI2; PMID 29736218
- JUN (Jun proto-oncogene, AP-1 transcription factor subunit): GOA; PMID 23077300
- MMP2 (matrix metallopeptidase 2): ExTRI2; PMID 29864908
- MMP9 (matrix metallopeptidase 9): ExTRI2; PMID 29864908
- TNF (tumor necrosis factor): ExTRI2; PMID 29736218

Repressed targets (5):
- TP53 (tumor protein p53): ExTRI2 (0 up, 2 down); PMID 32765650, 37734436
- AKT1 (AKT serine/threonine kinase 1): ExTRI2 (1 up, 1 down); PMID 29864908, 32765650
- CCND1 (cyclin D1): ExTRI2; PMID 24566900
- NLRP3 (NLR family pyrin domain containing 3): ExTRI2; PMID 32323100
- CASP3 (caspase 3): ExTRI2; PMID 34105476

Targets with no sign in the literature, given a positive sign by the database's default rules (2):
- AXIN1 (axin 1): ExTRI2; PMID 37973999
- PTK2B (protein tyrosine kinase 2 beta): ExTRI2; PMID 37498068
